MNXR106316: ATP-binding Cassette (ABC)

Reaction: taurolithocholate 3-sulfate [side 1] + H(+) [side 2] + ADP [side 2] + phosphate [side 2] = taurolithocholate 3-sulfate [side 2] + ATP [side 2] + H2O [side 2]
Mass and charge balanced. Transport between compartments.
Compounds:
- taurolithocholate 3-sulfate (MNXM1950; chebi:58301), C26H43NO8S2, charge -2, SMILES C[C@H](CCC(=O)NCCS(=O)(=O)[O-])[C@H]1CC[C@H]2[C@@H]3CC[C@@H]4C[C@H](OS(=O)(=O)[O-])CC[C@]4(C)[C@H]3CC[C@]12C
- H(+) (MNXM1; mnx:PROTON), H, charge 1, SMILES [H+]
- ADP (MNXM40333; chebi:456216), C10H12N5O10P2, charge -3, SMILES NC1=NC=NC2=C1N=CN2[C@@H]1O[C@H](COP(=O)([O-])OP(=O)([O-])[O-])[C@@H](O)[C@H]1O
- phosphate (MNXM9; chebi:43474), HO4P, charge -2, SMILES [H]OP(=O)([O-])[O-]
- ATP (MNXM3; chebi:30616), C10H12N5O13P3, charge -4, SMILES NC1=NC=NC2=C1N=CN2[C@@H]1O[C@H](COP(=O)([O-])OP(=O)([O-])OP(=O)([O-])[O-])[C@@H](O)[C@H]1O
- H2O (WATER; mnx:WATER), H2O, charge 0, SMILES [H]O[H]
EC numbers: 3.A.1.208.8

The same reaction in each source database:
- BiGG r2505 (ATP-binding Cassette (ABC)): ADP C10H12N5O10P2 [cytosol] + H+ [cytosol] + Phosphate [cytosol] + 2-[(4R)-4-[(1S,2S,5R,7R,10R,11S,14R,15R)-2,15-dimethyl-5-(sulfonatooxy)tetracyclo[8.7.0.0^{2,7}.0^{11,15}]heptadecan-14-yl]pentanamido]ethane-1-sulfonate [extracellular] = ATP C10H12N5O13P3 [cytosol] + H2O H2O [cytosol] + 2-[(4R)-4-[(1S,2S,5R,7R,10R,11S,14R,15R)-2,15-dimethyl-5-(sulfonatooxy)tetracyclo[8.7.0.0^{2,7}.0^{11,15}]heptadecan-14-yl]pentanamido]ethane-1-sulfonate [cytosol]
- VMH r2505: Water [cytosol] + ATP [cytosol] + 2-[(4R)-4-[(1S,2S,5R,7R,10R,11S,14R,15R)-2,15-dimethyl-5-(sulfonatooxy)tetracyclo[8.7.0.0^{2,7}.0^{11,15}]heptadecan-14-yl]penta...  [cytosol] => h [cytosol] + ADP [cytosol] + hydrogenphosphate [cytosol] + 2-[(4R)-4-[(1S,2S,5R,7R,10R,11S,14R,15R)-2,15-dimethyl-5-(sulfonatooxy)tetracyclo[8.7.0.0^{2,7}.0^{11,15}]heptadecan-14-yl]penta...  [extracellular]
